Type: synthetic organic

Targets:
- D2 receptor [DRD2] (agonist, biased agonist; pEC50 9.0; human; PMID 22025698)
- D2 receptor [DRD2] (agonist, biased agonist; pKi 8.6; human; PMID 22025698)

Ligand: UNC9975